3-xylene
Homo sapiens, Comparative Toxicogenomics Database, MeSH C031285

3-xylene results in increased expression of mRNA:
- ALDH2, ALDH3B1, CYP2E1, EPHX1 (PMID 33269480)

3-xylene results in increased expression of protein:
- CCL2, CXCL8 (PMID 17993253)

3-xylene results in increased secretion of protein:
- CCL2 (PMID 33269480)

Interactions in context:
- 3-xylene inhibits the reaction [Acetylcholine results in increased activity of [CHRNA9 protein binds to CHRNA10 protein]] (PMID 18602458)
- CYP1A2 protein results in increased metabolism of 3-xylene (PMID 8558417)
- furafylline inhibits the reaction [CYP1A2 protein results in increased metabolism of 3-xylene] (PMID 8558417)
- CYP2A6 protein results in increased oxidation of 3-xylene (PMID 17156750)
- CYP2E1 protein results in increased hydrolysis of 3-xylene (PMID 10353308)
- CYP2E1 protein results in increased metabolism of 3-xylene (PMID 8558417)
- CYP2E1 protein results in increased oxidation of 3-xylene (PMID 17156750)
- Ditiocarb inhibits the reaction [CYP2E1 protein results in increased metabolism of 3-xylene] (PMID 8558417)
